Pathway figure: Mechanistic Insights and Therapeutic Strategies in Osteoporosis: A Comprehensive Review
Paper: Mechanistic Insights and Therapeutic Strategies in Osteoporosis: A Comprehensive Review. Nyruz Ramadan Elahmer, et al. Biomedicines. 2024 Aug;12(8). PMC11351389, F4
Automatic matches of the figure's words to Homo sapiens gene names (unchecked): BTF3P11, TNFRSF11B, TNFSF11, SRRT, PSMB6, YY1, DLL1, GNLY

Caption: Jagged1/Notch1 signaling pathway
